Reaction: (2E)-geranial (MNXM1368412) + H(+) (MNXM1) + NADPH (MNXM738702) = NADP(+) (MNXM5) + nerol (MNXM740317)
Mass and charge balanced.
Compounds:
- (2E)-geranial (MNXM1368412; chebi:16980), C10H16O, charge 0, SMILES CC(C)=CCC/C(C)=C/C=O
- H(+) (MNXM1; mnx:PROTON), H, charge 1, SMILES [H+]
- NADPH (MNXM738702; chebi:57783), C21H26N7O17P3, charge -4, SMILES NC(=O)C1=CN([C@@H]2O[C@H](COP(=O)([O-])OP(=O)([O-])OC[C@H]3O[C@@H](N4C=NC5=C4N=CN=C5N)[C@H](OP(=O)([O-])[O-])[C@@H]3O)[C@@H](O)[C@H]2O)C=CC1
- NADP(+) (MNXM5; chebi:58349), C21H25N7O17P3, charge -3, SMILES NC(=O)C1=CC=C[N+]([C@@H]2O[C@H](COP(=O)([O-])OP(=O)([O-])OC[C@H]3O[C@@H](N4C=NC5=C4N=CN=C5N)[C@H](OP(=O)([O-])[O-])[C@@H]3O)[C@@H](O)[C@H]2O)=C1
- nerol (MNXM740317; chebi:29452), C10H18O, charge 0, SMILES CC(C)=CCC/C(C)=C\CO

The same reaction in each source database:
- ModelSEED: NADP + Nerol = NADPH + H+ + Geranial

Names: alcohol dehydrogenase [NAD(P)+]; ALCOHOL-DEHYDROGENASE-NADP+-RXN.c.metaexp.CPD-7978_GERANIAL_NADP_NADPH; alcohol dehydrogenase [NAD(P)]; alcohol:NAD(P)+ oxidoreductase; aldehyde reductase (NADPH/NADH); retinal reductase; alcohol dehydrogenase [NAD(P)(+)]
EC numbers: 1.1.1.71 (alcohol dehydrogenase [NAD(P)(+)])
Source identifiers: ModelSEED rxn36165
MetaNetX MNXR181492
